MNXR202521: reaction in the MetaNetX namespace

Reaction: NADH (MNXM10) + H(+) (MNXM1) + 1-hydroxy-2-butanone (MNXM56859) + NH4(+) (MNXM729302) = (2S)-2-aminobutan-1-ol (MNXM1379548) + NAD(+) (MNXM8) + H2O (WATER)
Mass and charge balanced.
Compounds:
- NADH (MNXM10; chebi:57945), C21H27N7O14P2, charge -2, SMILES NC(=O)C1=CN([C@@H]2O[C@H](COP(=O)([O-])OP(=O)([O-])OC[C@H]3O[C@@H](N4C=NC5=C4N=CN=C5N)[C@H](O)[C@@H]3O)[C@@H](O)[C@H]2O)C=CC1
- H(+) (MNXM1; mnx:PROTON), H, charge 1, SMILES [H+]
- 1-hydroxy-2-butanone (MNXM56859; chebi:88390), C4H8O2, charge 0, SMILES CCC(=O)CO
- NH4(+) (MNXM729302; chebi:28938), H4N, charge 1, SMILES [H][N+]([H])([H])[H]
- (2S)-2-aminobutan-1-ol (MNXM1379548; chebi:195442), C4H12NO, charge 1, SMILES CC[C@H]([NH3+])CO
- NAD(+) (MNXM8; chebi:57540), C21H26N7O14P2, charge -1, SMILES NC(=O)C1=CC=C[N+]([C@@H]2O[C@H](COP(=O)([O-])OP(=O)([O-])OC[C@H]3O[C@@H](N4C=NC5=C4N=CN=C5N)[C@H](O)[C@@H]3O)[C@@H](O)[C@H]2O)=C1
- H2O (WATER; mnx:WATER), H2O, charge 0, SMILES [H]O[H]

The same reaction in each source database:
- Rhea 76799: (2S)-2-aminobutan-1-ol + NAD(+) + H2O = 1-hydroxy-2-butanone + NH4(+) + NADH + H(+)
